SCF(COI1) ubiquitin ligase complex, variant CUL1-RBX1B-ASK21
Organism: Arabidopsis thaliana
Complex Portal accession: CPX-1469
Also called: Cullin-Really Interesting New Gene E3 Ligase 1; SCF-COI1 ubiquitin-ligase complex; CRL1 complex; Cullin-RING Ligase 1 complex; Cullin-RING ubiquitin Ligase 1 complex; Cullin-RING E3 ubiquitin ligase 1
Assembly: Heterotetramer

SCF(COI1) is a member of the SCF (Skp1-Cullin-F-box) E3 ubiquitin ligase family, which catalyse the last step of ubiquitination cascade, promoting transfer of ubiquitin from an E2 enzyme to form a covalent bond with a substrate lysine. It perceives jasmonate signal and degrades Jasmonate ZIM Domain (JAZ) proteins, which repress the transcription factor MYC2 (Q39204) that binds to cis-acting elements of jasmonate response genes.

Properties: CUL1 is rigid and elongated and functions as a scaffold in the complex. ASK21 binds to the N-terminal Cullin repeat region 1 of CUL1 (CR1) and acts as an adapter recruiting the F-box protein COI1 which binds jasmonate and the substrate JAZ proteins. RBX1B binds to the C-terminal cullin-homology domain of CUL1 (CH) and recruits the E2 enzyme. N-terminal tri-helical F-box motif of COI1 binds to ASK21 via its C-terminal horseshoe-shaped solenoid domain formed by 18 tandem leucine-rich repeats (LRR). The top surface of the COI1 LRR domain has three long intra-repeat loops (loop-2, loop-12 and loop-14) that are involved in hormone and polypeptide substrate binding. The short Glu200-Val220 sequence of JAZ family protein TIFY10A (Q9LMA8) functions as the JAZ1 degron. Inositol pentakisphosphate functions as a cofactor of COI1 and potentiates jasmonate perception by the complex.

Gene Ontology: SCF ubiquitin ligase complex (GO:0019005); jasmonic acid mediated signaling pathway (GO:0009867); response to jasmonic acid (GO:0009753)

Components:
1. jasmonates (CHEBI:24937), 1 copy
2. zinc(2+) (CHEBI:29105), 3 copies
3. COI1 (Coronatine-insensitive protein 1, UniProt O04197), 1 copy
4. ASK21 (SKP1-like protein 21, UniProt Q8LF97), 1 copy
5. CUL1 (Cullin-1, UniProt Q94AH6), 1 copy
6. RBX1B (RING-box protein 1b, UniProt Q9M2B0), 1 copy

EC: 2.3.2.27
Evidence: biological system reconstruction evidence based on inference from background scientific knowledge used in manual assertion (ECO:0005547)
References: PMID 21554755, PMID 20927106